A KEGG module

Reaction steps
1. D-Glyceraldehyde 3-phosphate + Pyruvate => 1-Deoxy-D-xylulose 5-phosphate. Pyruvate + D-Glyceraldehyde 3-phosphate <=> 1-Deoxy-D-xylulose 5-phosphate + CO2 (R05636, EC 2.2.1.7); catalysed by 1-deoxy-D-xylulose-5-phosphate synthase (dxs, K01662). Genes: Arabidopsis DXPS1, CLA1, DXPS3; E. coli dxs.
2. 1-Deoxy-D-xylulose 5-phosphate => 2-C-Methyl-D-erythritol 4-phosphate. 2-C-Methyl-D-erythritol 4-phosphate + NADP+ <=> 1-Deoxy-D-xylulose 5-phosphate + NADPH + H+ (R05688, EC 1.1.1.267); catalysed by 1-deoxy-D-xylulose-5-phosphate reductoisomerase (dxr, K00099). Genes: Arabidopsis DXR; E. coli dxr.
3. 2-C-Methyl-D-erythritol 4-phosphate => 4-(Cytidine 5'-diphospho)-2-C-methyl-D-erythritol. 2-C-Methyl-D-erythritol 4-phosphate + CTP <=> 4-(Cytidine 5'-diphospho)-2-C-methyl-D-erythritol + Diphosphate (R05633, EC 2.7.7.60); catalysed by 2-C-methyl-D-erythritol 4-phosphate cytidylyltransferase (ispD, K00991), 2-C-methyl-D-erythritol 4-phosphate cytidylyltransferase / 2-C-methyl-D-erythritol 2,4-cyclodiphosphate synthase (ispDF, K12506). Genes: Arabidopsis ISPD; E. coli ispD.
4. 4-(Cytidine 5'-diphospho)-2-C-methyl-D-erythritol => 2-Phospho-4-(cytidine 5'-diphospho)-2-C-methyl-D-erythritol. 4-(Cytidine 5'-diphospho)-2-C-methyl-D-erythritol + ATP <=> 2-Phospho-4-(cytidine 5'-diphospho)-2-C-methyl-D-erythritol + ADP (R05634, EC 2.7.1.148); catalysed by 4-diphosphocytidyl-2-C-methyl-D-erythritol kinase (ispE, K00919). Genes: Arabidopsis CDPMEK; E. coli ispE.
5. 2-Phospho-4-(cytidine 5'-diphospho)-2-C-methyl-D-erythritol => 2-C-Methyl-D-erythritol 2,4-cyclodiphosphate. 2-Phospho-4-(cytidine 5'-diphospho)-2-C-methyl-D-erythritol <=> 2-C-Methyl-D-erythritol 2,4-cyclodiphosphate + CMP (R05637, EC 4.6.1.12); catalysed by 2-C-methyl-D-erythritol 2,4-cyclodiphosphate synthase (ispF, K01770), 2-C-methyl-D-erythritol 4-phosphate cytidylyltransferase / 2-C-methyl-D-erythritol 2,4-cyclodiphosphate synthase (ispDF, K12506). Genes: Arabidopsis ISPF; E. coli ispF.
6. 2-C-Methyl-D-erythritol 2,4-cyclodiphosphate => 1-Hydroxy-2-methyl-2-butenyl 4-diphosphate. 2-C-Methyl-D-erythritol 2,4-cyclodiphosphate + 2 Reduced ferredoxin <=> 1-Hydroxy-2-methyl-2-butenyl 4-diphosphate + H2O + 2 Oxidized ferredoxin (R08689, EC 1.17.7.1); catalysed by (E)-4-hydroxy-3-methylbut-2-enyl-diphosphate synthase (gcpE, ispG, K03526). Genes: Arabidopsis HDS; E. coli ispG. Alternatively: 1-Hydroxy-2-methyl-2-butenyl 4-diphosphate + H2O + Oxidized flavodoxin <=> 2-C-Methyl-D-erythritol 2,4-cyclodiphosphate + Reduced flavodoxin (R10859, EC 1.17.7.3); catalysed by (E)-4-hydroxy-3-methylbut-2-enyl-diphosphate synthase (gcpE, ispG, K03526). Genes: Arabidopsis HDS; E. coli ispG.
7. 1-Hydroxy-2-methyl-2-butenyl 4-diphosphate => Isopentenyl diphosphate. 1-Hydroxy-2-methyl-2-butenyl 4-diphosphate + 2 Reduced ferredoxin + 2 H+ <=> Isopentenyl diphosphate + 2 Oxidized ferredoxin + H2O (R05884, EC 1.17.7.4); catalysed by 4-hydroxy-3-methylbut-2-en-1-yl diphosphate reductase (ispH, lytB, K03527). Genes: Arabidopsis HDR; E. coli ispH.
8. Isopentenyl diphosphate => Dimethylallyl diphosphate. Isopentenyl diphosphate <=> Dimethylallyl diphosphate (R01123, EC 5.3.3.2); catalysed by isopentenyl-diphosphate Delta-isomerase (idi, IDI, K01823). Genes: human IDI1, IDI2; budding yeast IDI1; Arabidopsis IPP2, IPP1; E. coli idi.

Required orthologs, block by block
1. 1-deoxy-D-xylulose-5-phosphate synthase (dxs, K01662)
2. 1-deoxy-D-xylulose-5-phosphate reductoisomerase (dxr, K00099)
3. 2-C-methyl-D-erythritol 4-phosphate cytidylyltransferase (ispD, K00991) or 2-C-methyl-D-erythritol 4-phosphate cytidylyltransferase / 2-C-methyl-D-erythritol 2,4-cyclodiphosphate synthase (ispDF, K12506)
4. 4-diphosphocytidyl-2-C-methyl-D-erythritol kinase (ispE, K00919)
5. 2-C-methyl-D-erythritol 2,4-cyclodiphosphate synthase (ispF, K01770) or 2-C-methyl-D-erythritol 4-phosphate cytidylyltransferase / 2-C-methyl-D-erythritol 2,4-cyclodiphosphate synthase (ispDF, K12506)
6. (E)-4-hydroxy-3-methylbut-2-enyl-diphosphate synthase (gcpE, ispG, K03526)
7. 4-hydroxy-3-methylbut-2-en-1-yl diphosphate reductase (ispH, lytB, K03527)
8. isopentenyl-diphosphate Delta-isomerase (idi, IDI, K01823)

Logical definition
K01662 K00099 (K00991,K12506) K00919 (K01770,K12506) K03526 K03527 K01823

Organisms with the complete set
- 2950 genomes: Bacteria 2778, Plants 166, Protists 5, Other 1
- Including Arabidopsis thaliana (thale cress), Escherichia coli K-12 MG1655, Bacillus subtilis subsp. subtilis 168

Name of this module: C5 isoprenoid biosynthesis, non-mevalonate pathway
KEGG module M00096
Class: Pathway modules > Biosynthesis of terpenoids and polyketides > Terpenoid backbone biosynthesis

Pathways
- Terpenoid backbone biosynthesis (map00900)
- Metabolic pathways (map01100)
- Biosynthesis of secondary metabolites (map01110)
